# α-CGRP
Type: peptide

Targets:
1. AM1 receptor [CALCRL|RAMP2] (agonist, full agonist; pKd 6.0; human; PMID 9620797)
2. AM2 receptor [CALCRL|RAMP3] (agonist, full agonist; pKi 6.5-6.8; human; PMID 11693189, 10347248)
3. AMY1 receptor [CALCR|RAMP1] (agonist, full agonist; pEC50 8.7-10.8; human; PMID 15692146, 11023820, 14722252, 12565884, 26125036)
4. AMY2 receptor [CALCR|RAMP2] (agonist, full agonist; pEC50 6.2-9.7; human; PMID 15692146, 14722252, 12565884)
5. AMY3 receptor [CALCR|RAMP3] (agonist, full agonist; pEC50 7.6-9.7; human; PMID 15692146, 14722252, 12565884)
6. CGRP receptor [CALCRL|RAMP1] (agonist, full agonist; pKi 9.7-10.0; human; PMID 9620797, 11693189)
7. CT receptor [CALCR] (agonist, full agonist; pEC50 6.2-8.4; human; PMID 15692146, 11023820, 9487987, 14722252)